Kynurenine formamidase (AFMID, UniProt E1BLL5)

Organism: not recorded
EC: 3.5.1.9

Reactions catalysed:
N'-Formylkynurenine + Water => L-Kynurenine + Formic acid
Formylanthranilic acid + Water => 2-Aminobenzoic acid + Formic acid
5-Hydroxy-N-formylkynurenine + Water => 5-Hydroxykynurenine + Formic acid

Function:
Catalyzes the hydrolysis of N-formyl-L-kynurenine to L-kynurenine, the second step in the kynurenine pathway of tryptophan degradation. Kynurenine may be further oxidized to nicotinic acid, NAD(H) and NADP(H). Required for elimination of toxic metabolites.